# CMP-N-acetylneuraminate + Lc4Cer <=> CMP + 3'-isoLM1
KEGG reaction R06153

Equation:
CMP-N-acetylneuraminate + Lc4Cer <=> CMP + 3'-isoLM1

Pathways:
Glycosphingolipid biosynthesis - lacto and neolacto series (map00601)
Metabolic pathways (map01100)

Enzymes:
2.4.99.11 Deleted entry (EC 2.4.3.6)

Orthologs:
N-acetyllactosaminide alpha-2,3-sialyltransferase (sialyltransferase 6) (ST3GAL3, K00781): human ST3GAL3
beta-galactoside alpha-2,3-sialyltransferase (sialyltransferase 4C) (ST3GAL4, K03494): human ST3GAL4

Comment:
SIAT6
